# Kinetochore targeting of MAD1-MAD2
KEGG network element N01532, Homo sapiens
Type: Reference

## Definition
MIS12 == CEP57 == (MAD1+MAD2)

## Steps
(1) MIS12 forms a complex with CEP57.
(2) CEP57 forms a complex with (MAD1+MAD2) (MAD1L1+MAD2L1).

## Genes
* MIS12; MIS12 kinetochore complex component (GeneID 79003)
* CEP57; centrosomal protein 57 (GeneID 9702)
* MAD1L1; mitotic arrest deficient 1 like 1 (GeneID 8379)
* MAD2L1; mitotic arrest deficient 2 like 1 (GeneID 4085)

## Network maps
* Regulation of kinetochore-microtubule interactions (nt06515)

## References
* Zhou H et al. Cep57 is a Mis12-interacting kinetochore protein involved in kinetochore targeting of Mad1-Mad2. Nat Commun 7:10151 (2016) doi:10.1038/ncomms10151
